Pnlip, pancreatic lipase (Rattus norvegicus)
============================================

Lipid-related gene in the LIPID MAPS Proteome Database (LMP012549). Gene ID 25702. UniProt P27657.

Synonyms: PANLI;
Alternate names: pancreatic triacylglycerol lipase; PL; pancreatic triglyceride lipase;
Map Location: 1q55
EC Number: 3.1.1.3
Catalytic Activity: Triacylglycerol + H(2)O = diacylglycerol + a carboxylate
Function: Plays an important role in fat metabolism. It preferentially splits the esters of long-chain fatty acids at positions 1 and 3, producing mainly 2-monoacylglycerol and free fatty acids, and shows considerably higher activity against insoluble emulsified substrates than against soluble ones.
Induction: By colipase/CLPS in the presence of bile salts.
Similarity: Belongs to the AB hydrolase superfamily. Lipase family
Similarity: Contains 1 PLAT domain. {ECO:0000255 PROSITE- ProRule:PRU00152}.
Subcellular Location: Secreted.
Tissue Specificity: Pancreatic secretory (zymogen) granule.
KEGG pathways: Acylglycerol degradation; Fat digestion and absorption; Glycerolipid metabolism; Metabolic pathways; Pancreatic secretion; Vitamin digestion and absorption
Reactome pathways: Digestion of dietary lipid; Disease; Diseases associated with visual transduction; Lipid digestion, mobilization, and transport; Metabolism; Metabolism of lipids and lipoproteins; Retinoid metabolism and transport; Signal Transduction; Visual phototransduction
GO function: lipase activity (IDA); metal ion binding (IEA); triglyceride lipase activity (IDA)
GO process: lipid catabolic process (IEA); lipid metabolic process (IDA); post-embryonic development (IDA); response to lipid (IEP); response to peptide hormone (IEP)
GO component: extracellular space (IDA)
Domains: Alpha/Beta hydrolase fold; Lipase, N-terminal; Lipase/lipooxygenase, PLAT/LH2; Lipoprotein_lipase_LIPH; PLAT/LH2 domain; Pancreatic lipase; Triacylglycerol lipase family